Curated chemical-gene interactions, Comparative Toxicogenomics Database
Organism: Mus musculus

The compound results in increased expression of mRNA:
- Aldh1a1, Aldh1a7, Angptl3, Angptl4, Apoa4, Apoc3, Aqp4, Arg2, Arrdc2, Asb11, C3, Calb1, Camk2b, Cbr1, Cdkn1a, Cebpd, Clca1, Cp, Cyp1b1, Cyp24a1, Cyp26b1, Cyp27b1, Cyp2b10, Cyp2d22, Cyp2d9, Cyp4a14, D17H6S56E-5, Ddit4, Dusp1, Ecm1, Fga, Fgb, Fgg, Fkbp5, Folh1, Gc, Gldc, Gpx6, Gucy1a1, Havcr1, Hba-a1, Id1, Id4, Kynu, Lcn2, Ly6f, Mt2, Nat8f5, Noct, Per1, Pgam2, Psat1, Rgs2, Rrm2, Sgk1, Slc13a1, Slc7a12, Slco2b1, Sult1a1, Tsc22d3, Ttpa, Zbtb16 (PMID 19920212)

The compound results in decreased expression of mRNA:
- Aacs, Ace, Acsm3, Aplnr, Bcat1, Ca3, Cckar, Cd52, Cd55, Cd74, Ces1e, Ces1g, Cfd, Cidea, Cndp2, Col19a1, Cxcl9, Cyp4a12a, Dbp, Gbp2, Gbp6, H2-Aa, H2-Ab1, H2-Eb1, Hs6st2, Hsd11b1, Hsd17b11, Hsf2bp, Idi1, Iigp1, Inmt, Kif20b, Ldhd, Lipo3, Lpl, Mfsd2a, Mogat1, Mup1, Myo5a, Nrep, Pigr, Ptprc, Pzp2, Rnf180, Rnf24, Serpina1a, Slc22a7, Slc22a8, Slc6a15, Slc7a13, Slc9a8, Slco1a1, Socs2, Srd5a2, Synpr, Tc2n, Tgm1, Tgtp1, Trpv5, Ubtf, Ucp1 (PMID 19920212)

Compound: adrenocorticotropin zinc (MeSH C006418)
